Candidate Homo sapiens genes, from OCR of the figure and alias matching: BMP7, SMAD2, SMAD3, SMAD4, SMAD1, SMAD5, SMAD9, COL1A1, CDH1

Caption: miR-4739/BMP-7/Smad1/5/9 pathway induces pleural fibrosis. Bleomycin increased miR-4739 expression by activating Smad2/3 signaling. The up-expressed miR-4739 targeted and reduced BMP-7 expression which broke the balance between Smad1/5/9 and Smad2/3 signaling and led to pleural fibrosis.
Paper: miR-4739 mediates pleural fibrosis by targeting bone morphogenetic protein 7. Meng Wang, et al. EBioMedicine. 2019 Mar;41:670-682. PMC6443597, F8
Pathway figure: miR-4739/BMP-7/Smad1/5/9 pathway induces pleural fibrosis
